# C2y-C5x:N2x+*-*+O5x:C1x+C1y-C1x+C1y; N1x-N1a:C1z-*:C1y-C1y
KEGG reaction class RC03474 (atom-type changes at the reaction centre, the different atoms and the matched atoms)

Substrate-product pairs:
(1R,6S)-6-Amino-5-oxocyclohex-2-ene-1-carboxylate / (1R,5aS,6R)-4a-Hydroxy-1,4,4a,5,5a,6,9,10a-octahydrophenazine-1,6-dicarboxylate

Reactions:
2 (1R,6S)-6-Amino-5-oxocyclohex-2-ene-1-carboxylate <=> (1R,5aS,6R)-4a-Hydroxy-1,4,4a,5,5a,6,9,10a-octahydrophenazine-1,6-dicarboxylate + H2O (R11568)

Pathways:
Phenazine biosynthesis (rn00405)
Metabolic pathways (rn01100)
Biosynthesis of secondary metabolites (rn01110)

Orthologs:
phenazine biosynthesis protein (K20260)
